Pathway: thiamine diphosphate biosynthesis
Organism: Aromatoleum aromaticum (strain DSM 19018 / LMG 30748 / EbN1) (Azoarcus sp. (strain EbN1))

Class: Cofactor biosynthesis

Member: Phosphomethylpyrimidine synthase, gene thiC (AZOSEA09230), UniProt Q5P6L3, EC 4.1.99.17
  5-amino-1-(5-phospho-beta-D-ribosyl)imidazole + S-adenosyl-L-methionine = 4-amino-2-methyl-5-(phosphooxymethyl)pyrimidine + CO + 5'-deoxyadenosine + formate + L-methionine + 3 H(+) [RHEA:24840]
  Cofactors: [4Fe-4S] cluster
  Function: Catalyzes the synthesis of the hydroxymethylpyrimidine phosphate (HMP-P) moiety of thiamine from aminoimidazole ribotide (AIR) in a radical S-adenosyl-L-methionine (SAM)-dependent reaction.
  Evidence for the pathway: by sequence model
Member: Thiazole synthase, gene thiG (AZOSEA12960), UniProt Q5P5J1, EC 2.8.1.10
  [ThiS sulfur-carrier protein]-C-terminal-Gly-aminoethanethioate + 2-iminoacetate + 1-deoxy-D-xylulose 5-phosphate = [ThiS sulfur-carrier protein]-C-terminal Gly-Gly + 2-[(2R,5Z)-2-carboxy-4-methylthiazol-5(2H)-ylidene]ethyl phosphate + 2 H2O + H(+) [RHEA:26297]
  Location: Cytoplasm
  Evidence for the pathway: by sequence model

Sub-pathway: thiamine phosphate from 4-amino-2-methyl-5-diphosphomethylpyrimidine and 4-methyl-5-(2-phosphoethyl)-thiazole
Step 1 of 1: Thiamine-phosphate synthase, gene thiE (AZOSEA09410), UniProt Q5P6J5, EC 2.5.1.3
  2-[(2R,5Z)-2-carboxy-4-methylthiazol-5(2H)-ylidene]ethyl phosphate + 4-amino-2-methyl-5-(diphosphooxymethyl)pyrimidine + 2 H(+) = thiamine phosphate + CO2 + diphosphate [RHEA:47844]
  2-(2-carboxy-4-methylthiazol-5-yl)ethyl phosphate + 4-amino-2-methyl-5-(diphosphooxymethyl)pyrimidine + 2 H(+) = thiamine phosphate + CO2 + diphosphate [RHEA:47848]
  4-methyl-5-(2-phosphooxyethyl)-thiazole + 4-amino-2-methyl-5-(diphosphooxymethyl)pyrimidine + H(+) = thiamine phosphate + diphosphate [RHEA:22328]
  Cofactors: Mg(2+)
  Function: Condenses 4-methyl-5-(beta-hydroxyethyl)thiazole monophosphate (THZ-P) and 2-methyl-4-amino-5-hydroxymethyl pyrimidine pyrophosphate (HMP-PP) to form thiamine monophosphate (TMP).
  Evidence for the pathway: by sequence model
